Automatic matches of the figure's words to Homo sapiens gene names (unchecked): NFKB1, FAS, FASN, FASLG, IL22, IL21, CD4

Caption: Effects of CD4+ T cells on ischemic stroke (IS). In the early stage of IS, CD4+ T cells induced neuronal death in multiple manners. These cells directly kill neurons by activating Fas/FasL signaling pathway. In addition, CD4+ T cells promote M1 phenotype polarization by NF-κB pathway and then induce neuronal death. Moreover, the secretion of IL-21 and reactive oxygen species (ROS) increase the neuronal injury. In the late stage of IS, CD4+ T cells reduce the survival and proliferation of neural stem/progenitor cells (NSPCs). These cells also induce delayed B cells to infiltrate into the infarct region, which alleviates the poststroke cognitive impairment (PSCI)
Paper: CD4+ T cells in ischemic stroke: effects and therapeutic targets. Zhengqi Lian, et al. Front Immunol. 2025;16(NA). PMC12061934, F3
Pathway figure: CD4+ T cells on ischemic stroke (IS)
